OptFlux repository model iCAC490: pantothenate and CoA biosynthesis
Organism: Clostridium acetobutylicum ATCC 824
4 reactions and 3 genes.

1. ATP:pantothenate 4'-phosphotransferase, EC 2.7.1.33, 2.7.1.34
   ATP + Pantetheine <=> ADP + 0.6 H+ + Pantetheine 4'-phosphate  (cytoplasm)
   Genes: Unassigned

2. (R)-4'-Phosphopantothenate:L-cysteine ligase, EC 6.3.2.5
   ATP + L-Cysteine + D-4'-Phosphopantothenate => Diphosphate + AMP + 0.22 H+ + (R)-4'-Phosphopantothenoyl-L-cysteine  (cytoplasm)
   Genes: CAC1720

3. ATP:pantothenate 4'-phosphotransferase, EC 2.7.1.33
   ATP + N-((R)-Pantothenoyl)-L-cysteine <=> ADP + 0.6 H+ + (R)-4'-Phosphopantothenoyl-L-cysteine  (cytoplasm)
   Genes: CAC3200

4. (R)-4'-Phosphopantothenate:L-cysteine ligase, EC 6.3.2.5
   CTP + L-Cysteine + D-4'-Phosphopantothenate => Diphosphate + CMP + 0.23 H+ + (R)-4'-Phosphopantothenoyl-L-cysteine  (cytoplasm)
   Genes: CAC1720

Genes: Unassigned, CAC1720, CAC3200